SynGO synapse annotation of Sharpin
GO-CAM causal activity model. Organism: Rattus norvegicus.
Rationale: Figure 4c: SHARPIN is enriched in PSD biochemical fractions from rat brain (similar to Shank). Figure 5: reverse-IP in COS7 cells and rat cerebella showed that SHARPIN and SHANK1 can interact. Figure 6, 8: immunofluorescence imaging showed SHARPIN and SHANK1 partially co-localized at excitatory postsynapses in cultured hippocampal neurons and cerebellum tissue.. Experimental description: M&M: "Immunohistochemistry on Brain Sections and Cultured Neurons - Adult rats were perfused with 4% paraformaldehyde, and brain sections (50 mm) were cut using Vibratome after overnight postfixation." antibody: "To make Sharpin antibodies (1125, 9538, and 9716), the insert from the pGAD10 SR232 clone (aa 1-381 of Sharpin) was subcloned in frame into pRSETB (hexahistidine (H6) fusion protein vector; Invitrogen). Fusion proteins were purified by using Probond resin (Invitrogen) and used to immunize three rabbits (1125, 9538, and 9716). Sharpin-specific antibodies were purified from serum by using H6-Sharpin fusion proteins immobilized to PVDF membrane (Amersham Pharmacia Biotech). For double-immunofluorescence staining between Sharpin and Shank, we made a guinea pig Sharpin, a Novel Postsynaptic Density Protein 393 polyclonal Shank antibody (1123 and 1124) by using the GST fusion protein containing the SH3 1 PDZ domain (aa 469-691) of Shank1 as immunogen. Shank-specific antibodies were affinity-purified by using the Sulfolink column (Pierce) immobilized with thioredoxin fusion protein (pET32a; Novagen) containing the same insert as immunogen"

Annotated activities:
1. activity of Sharpin [cell fractionation, cell-based assay, confocal microscopy, immunodetection assay, qualitative western immunoblotting: PMID 11178875]
   occurs in: postsynaptic density (part of glutamatergic synapse (part of cerebellum)) [PMID 11178875]

2. activity of Sharpin [cell fractionation, cell-based assay, confocal microscopy, immunodetection assay, qualitative western immunoblotting: PMID 11178875]
   occurs in: postsynaptic density (part of glutamatergic synapse (part of hippocampal formation)) [PMID 11178875]

Gene products: Sharpin